MNXR109924: R05894

Reaction: Protoemetine (MNXM1108079) = tubulosine (MNXM13198)
Not balanced or not checked.
Compounds:
- Protoemetine (MNXM1108079; chebi:8589), C19H27NO3, charge 0, SMILES CC[C@H]1CN2CCC3=C(C=C(OC)C(OC)=C3)[C@@H]2C[C@@H]1CC=O
- tubulosine (MNXM13198; chebi:9775), C29H37N3O3, charge 0, SMILES CC[C@H]1CN2CCC3=C(C=C(OC)C(OC)=C3)[C@@H]2C[C@@H]1C[C@H]1NCCC2=C1NC1=C2C=C(O)C=C1

The same reaction in each source database:
- KEGG R05894: Protoemetine <=> Tubulosine
- ModelSEED rxn04123 (R05894): Protoemetine = Tubulosine
